Organism: Saccharomyces cerevisiae S288C
Source: Gene Ontology annotations (SGD)

Targets (1):
- GCD6 (S000002619), translation initiation factor eIF2B catalytic subunit epsilon: target of guanyl-nucleotide exchange factor activity, physical interaction, PMID 9472020

Protein: GCD1
Regulator gene: S000005786, translation initiation factor eIF2B subunit gamma
